Organism: Saccharomyces cerevisiae S288C
Assembly: Heterotetramer

Components:
1. TPK3 (cAMP-dependent protein kinase type 3, UniProt P05986), 1 copy
2. TPK1 (cAMP-dependent protein kinase type 1, UniProt P06244), 1 copy
3. BCY1 (cAMP-dependent protein kinase regulatory subunit, UniProt P07278), 2 copies

Evidence: biological system reconstruction evidence based on inference from background scientific knowledge used in manual assertion (ECO:0005547)
References: PMID 3037314

Complex: cAMP-dependent protein kinase complex variant 5
Complex Portal accession: CPX-573
Also called: PKA complex; cyclic AMP-dependent protein kinase complex

Inactive form of the cAMP-dependent protein kinase which assembles when cAMP concentrations are low. Exists as a tetramer composed of two catalytic subunits and two regulatory subunits. When cAMP concentrations are high, the nucleotide binds to the inhibitory BCY1 subunits, causing dissociation from and activation of the catalytic subunits.

Gene Ontology: cAMP-dependent protein kinase regulator activity (GO:0008603); cAMP-dependent protein kinase complex (GO:0005952)